Organism: Ruthia magnifica subsp. Calyptogena magnifica

Member: Phosphomethylpyrimidine synthase, gene thiC (Rmag_0410), UniProt A1AW65, EC 4.1.99.17
  5-amino-1-(5-phospho-beta-D-ribosyl)imidazole + S-adenosyl-L-methionine = 4-amino-2-methyl-5-(phosphooxymethyl)pyrimidine + CO + 5'-deoxyadenosine + formate + L-methionine + 3 H(+) [RHEA:24840]
  Cofactors: [4Fe-4S] cluster
  Function: Catalyzes the synthesis of the hydroxymethylpyrimidine phosphate (HMP-P) moiety of thiamine from aminoimidazole ribotide (AIR) in a radical S-adenosyl-L-methionine (SAM)-dependent reaction.
  Evidence for the pathway: by sequence model

Pathway: thiamine diphosphate biosynthesis (cofactor biosynthesis) in Ruthia magnifica subsp. Calyptogena magnifica.
